One subsystem of Curated model of A. baumannii ATCC 19606 (BioModels MODEL2406250008), a genome-scale metabolic model of Acinetobacter baumannii ATCC 19606 = CIP 70.34 = JCM 6841: 8 reactions and 8 genes.

reaction | equation | compartment | EC | gene rule | PMID
1-(5-phospho-D-ribosyl)-ATP:diphosphate phospho-alpha-D-ribosyl-transferase | 5-Phospho-alpha-D-ribose 1-diphosphate + ATP => Diphosphate + 1-(5-Phospho-D-ribosyl)-ATP | cytoplasm | 2.4.2.17 | PROKKA_03430 or PROKKA_00512 | -
Phosphoribosyl-ATP pyrophosphohydrolase | 1-(5-Phospho-D-ribosyl)-ATP + H2O => Diphosphate + Phosphoribosyl-AMP | cytoplasm | 3.6.1.31 | PROKKA_00780 | -
1-(5-phospho-D-ribosyl)-AMP 1,6-hydrolase | Phosphoribosyl-AMP + H2O => 5-(5-Phospho-D-ribosylaminoformimino)-1-(5-phosphoribosyl)-imidazole-4-carboxamide | cytoplasm | 3.5.4.19 | PROKKA_00780 | -
N-(5'-phospho-D-ribosylformimino)-5-amino-1- (5''-phospho-D-ribosyl)-4-imidazolecarboxamide ketol-isomerase | 5-(5-Phospho-D-ribosylaminoformimino)-1-(5-phosphoribosyl)-imidazole-4-carboxamide => N-(5'-Phospho-D-1'-ribulosylformimino)-5-amino-1-(5''-phospho-D-ribosyl)-4-imidazolecarboxamide | cytoplasm | 5.3.1.16 | PROKKA_01405 | -
imidazole glycerol phosphate synthase OR glutamine amidotransferase | N-(5'-Phospho-D-1'-ribulosylformimino)-5-amino-1-(5''-phospho-D-ribosyl)-4-imidazolecarboxamide + L-Glutamine => L-Glutamate + 1-(5'-Phosphoribosyl)-5-amino-4-imidazolecarboxamide + D-erythro-1-(Imidazol-4-yl)glycerol 3-phosphate | cytoplasm | 2.4.2.-, 4.1.3.- | PROKKA_01399 or PROKKA_01408 | -
5-Amino-2-oxopentanoate:2-oxoglutarate aminotransferase | 3-(Imidazol-4-yl)-2-oxopropyl phosphate + L-Glutamate => 2-Oxoglutarate + L-Histidinol phosphate + H+ | cytoplasm | 2.6.1.9 | PROKKA_00510 | -
L-Histidinol-phosphate phosphohydrolase | L-Histidinol phosphate + H2O => Orthophosphate + L-Histidinol | cytoplasm | 3.1.3.15 | - | -
D-erythro-1-(Imidazol-4-yl)glycerol 3-phosphate hydro-lyase | D-erythro-1-(Imidazol-4-yl)glycerol 3-phosphate => 3-(Imidazol-4-yl)-2-oxopropyl phosphate + H2O | cytoplasm | 4.2.1.19 | PROKKA_01409 | -

Genes: PROKKA_03430, PROKKA_00512, PROKKA_00510, PROKKA_01409, PROKKA_00780, PROKKA_01399, PROKKA_01408, PROKKA_01405

Subsystem: Histidine metabolism; rn01100 Metabolic pathways; rn01110 Biosynthesis of secondary metabolites; rn01230 Biosynthesis of amino acids